A compound

Properties:
  Formula: C15H22O3
  Exact mass: 250.1569
  Mol weight: 250.33

Reactions:
  9'-cis-Neoxanthin + Oxygen <=> this compound + C25-Allenic-apo-aldehyde (R06952, EC 1.13.11.51)
  9-cis-Violaxanthin + Oxygen <=> this compound + C25-Epoxy-apo-aldehyde (R06953, EC 1.13.11.51)
  this compound + NAD+ <=> Abscisic aldehyde + NADH + H+ (R06954, EC 1.1.1.288)
  this compound <=> Xanthoxic acid (R06955)
  9-cis-Epoxycarotenoid + Oxygen <=> this compound + 12'-apo-Carotenal (R09682, EC 1.13.11.51)

Pathways:
  Carotenoid biosynthesis (map00906)
  Biosynthesis of terpenoids and steroids (map01062)
  Metabolic pathways (map01100)
  Biosynthesis of secondary metabolites (map01110)

Modules:
  Abscisic acid biosynthesis, plants, 9'-cis-neoxanthin/9-cis-violaxanthin => abscisic acid (M00372)

The compound described above: Xanthoxin
KEGG compound C13453
Also called: 2-cis,4-trans-Xanthoxin

Cross-references:
  CAS: 8066-07-7
  PubChem: 586193
  ChEBI: 32304
  KNApSAcK: C00007240 C00036906
  NIKKAJI: J15.578K
